Curated chemical-gene interactions, Comparative Toxicogenomics Database
Organism: organism not stated

The compound binds to protein:
- DRD1, DRD2, DRD3, DRD4, HRH1 (PMID 7520908)
- PGRMC1 (PMID 37087062)

The compound results in decreased expression of mRNA:
- CHGA (PMID 10869885)

The compound results in decreased susceptibility to protein:
- OXT (PMID 16005055)

Interactions in context:
- CYP1A2 protein affects the metabolism of the compound (PMID 10519459, 10830154, 9812137)
- CYP2D6 protein affects the metabolism of the compound (PMID 9812137)
- CYP3A4 protein affects the metabolism of the compound (PMID 10830154)
- the compound binds to and results in decreased activity of DRD2 protein (PMID 9111066)
- the compound inhibits the reaction [Dopamine results in increased activity of DRD2 protein] (PMID 26963248)
- the compound binds to and results in increased activity of HRH4 protein (PMID 17346280)
- the compound binds to and results in decreased activity of HTR6 protein (PMID 10199625)

Effects on cell and tissue processes:
- the compound metabolite results in increased apoptotic process, in Neutrophils (PMID 10860943)
- the compound results in decreased apoptotic process, in Neutrophils (PMID 15918587)
- the compound results in increased apoptotic process, in Neutrophils (PMID 10860943)
- Genistein inhibits the reaction [the compound metabolite results in increased apoptotic process], in Neutrophils (PMID 10860943)
- the compound results in decreased inhibitory postsynaptic potential, in Mesencephalon, Neurons (PMID 10854898)

Compound: Clozapine (MeSH D003024)
